CMP-N-acetylneuraminate-beta-galactosamide-alpha-2,3-sialyltransferase 4 (gene ST3GAL4, UniProt Q91Y74, HMDBP13562); also called Alpha 2,3-ST 4, Beta-galactoside alpha-2,3-sialyltransferase 4, Alpha 2,3-sialyltransferase IV, Gal-beta-1,3-GalNAc-alpha-2,3-sialyltransferase, Gal-beta-1,4-GlcNAc-alpha-2,3-sialyltransferase, N-acetyllactosaminide alpha-2,3-sialyltransferase, ST3Gal IV, Sialyltransferase 4C, ST3GalIV, SIAT4-C

Organism: Mus musculus
EC: 2.4.3.2, 2.4.3.4, 2.4.3.6
Specific function: A beta-galactoside alpha2-3 sialyltransferase involved in terminal sialylation of glycoproteins and glycolipids (PubMed:12097641) (By similarity). Catalyzes the transfer of sialic acid (N-acetyl-neuraminic acid; Neu5Ac) from the nucleotide sugar donor CMP-Neu5Ac onto acceptor Galbeta-(1->3)-GalNAc- and Galbeta-(1->4)-GlcNAc-terminated glycoconjugates through an alpha2-3 linkage (PubMed:9184827) (By similarity). Plays a major role in hemostasis. Responsible for sialylation of plasma VWF/von Willebrand factor, preventing its recognition by asialoglycoprotein receptors (ASGPR) and subsequent clearance. Regulates ASGPR-mediated clearance of platelets (PubMed:12097641). Participates in the biosynthesis of the sialyl Lewis X epitopes, both on O- and N-glycans, which are recognized by SELE/E-selectin, SELP/P-selectin and SELL/L-selectin. Essential for selectin-mediated rolling and adhesion of leukocytes during extravasation (PubMed:25498912). Contributes to adhesion and transendothelial migration of neutrophils likely through terminal sialylation of CXCR2 (PubMed:18519646). In glycosphingolipid biosynthesis, sialylates GM1 and GA1 gangliosides to form GD1a and GM1b, respectively (By similarity). Metabolizes brain c-series ganglioside GT1c forming GQ1c (By similarity). Synthesizes ganglioside LM1 (IV3Neu5Ac-nLc4Cer), a major structural component of peripheral nerve myelin (By similarity).
Domains: Glyco_transf_29 (PF00777)

Reactions:
Cytidine 5'-monophosphate-N-acetylneuraminic acid + beta-D-galactosyl-1,4-N-acetyl-D-glucosaminyl-glycoprotein = Cytidine monophosphate + alpha-N-acetylneuraminyl-2,3-beta-D-galactosyl-1,4-N-acetyl-D-glucosaminyl-glycoprotein (experimental data)
CMP-N-acetylneuraminate + Lc4Cer = CMP+3'-isoLM1 (experimental data; R06153)

Pathways:
Glycosphingolipid biosynthesis - lacto and neolacto series (map00601); protein glycosylation

Associated metabolites:
Ganglioside LM1

Gene Ontology:
Biological process: protein glycosylation; sialylation; protein sialylation; glycoprotein biosynthetic process; positive regulation of leukocyte tethering or rolling; positive regulation of blood coagulation; cognition; glycolipid biosynthetic process; oligosaccharide biosynthetic process; lipid glycosylation
Cellular component: Golgi cisterna membrane; integral to membrane
Molecular function: beta-galactoside (CMP) alpha-2,3-sialyltransferase activity; monosialoganglioside sialyltransferase activity; sialyltransferase activity; N-acetyllactosaminide alpha-2,3-sialyltransferase activity; neolactotetraosylceramide alpha-2,3-sialyltransferase activity

References:
PMID 15489334, PMID 21183079, PMID 9184827, PMID 11389169, PMID 12097641, PMID 25498912